Biological mechanisms of MALAT1 in CRC
Regulatory Roles of Non-Coding RNAs in Colorectal Cancer. Jun Wang, et al. Int J Mol Sci. 2015 Aug;16(8):19886-19919. PMC4581331, F4

The biological mechanisms of MALAT1 in CRC. Resveratrol could suppress CRC cell invasion and migration by inhibiting Wnt/β-catenin signaling pathway through downregulating MALAT1; MALAT1 might promote CRC development via targeting AKAP-9; MALAT1 could bind to SFPQ and release PTBP2 from the SFPQ/PTBP2 complex that promotes tumor growth and migration.

Text mining of the figure suggests these Homo sapiens genes: CTNNB1, SFPQ, PTBP2
